Organism: Oryza sativa subsp. indica (Rice)

Sub-pathway: betaine from betaine aldehyde
Step 1 of 1: Betaine aldehyde dehydrogenase 2, gene BADH2, UniProt B3VMC0, EC 1.2.1.8
  betaine aldehyde + NAD(+) + H2O = glycine betaine + NADH + 2 H(+) [RHEA:15305]
  Location: Peroxisome. Cytoplasm
  Function: Dehydrogenase that can use N-acetyl-c-aminobutyraldehyde (NAGABald), gamma-guanidinobutyraldehyde (GGBald), betaine aldehyde (Bet-ald), gamma-aminobutyraldehyde (GAB-ald), acetaldehyde, 4-aminobutylaldehyde (AB-ald), 3-aminopropionaldehyde (AP-ald), 4-N-trimethylaminobutyraldehyde (TMAB-ald) and 3-N-trimethylaminopropionaldehyde (TMAP-ald) as substrates. Catalyzes the oxidation of GAB-ald more efficiently than Bet-ald. Mediates the conversion of GAB-ald into gamma-aminobutyric acid (GABA), and prevents the formation of 2-acetyl-1-pyrroline (2AP) which gives fragrant rice its aromatic properties.

Pathway: betaine biosynthesis via choline pathway (amine and polyamine biosynthesis) in Oryza sativa subsp. indica (Rice).
